OR1D2: pathway-derived functional interactions
Reactome functional interaction network. Organism: Homo sapiens.

- OR1D2 is functionally linked, without direction, to [same complex, shared input] GNAL, GNB1, GNG13.